Tyrosine kinase inhibitor to HER2 overexpression/amplification
KEGG network element N10009, Homo sapiens
Type: Drug target

## Definition
(Trastuzumab,Trastuzumab_emtansine,Pertuzumab,Lapatinib,Neratinib,Tucatinib,Margetuximab) -| (ERBB2*,ERBB2*)

## Steps
1) (Trastuzumab,Trastuzumab_emtansine,Pertuzumab,Lapatinib,Neratinib,Tucatinib,Margetuximab) ((Trastuzumab (USAN/INN), Trastuzumab emtansine (USAN/INN), Pertuzumab (USAN/INN), Lapatinib ditosylate (USAN), Neratinib maleate, Tucatinib (USAN/INN), Margetuximab (USAN/INN))) inhibits (ERBB2*,ERBB2*) (ERBB2*).

## Variants
2064v1  ERBB2 overexpression
2064v3  ERBB2 amplification

## Perturbants
D03257  Trastuzumab
D09980  Trastuzumab emtansine
D05446  Pertuzumab
D04024  Lapatinib ditosylate
D10898  Neratinib maleate
D11141  Tucatinib

## Genes
ERBB2; erb-b2 receptor tyrosine kinase 2 (GeneID 2064)

## References
Nahta R et al. The HER-2-targeting antibodies trastuzumab and pertuzumab synergistically inhibit the survival of breast cancer cells. Cancer Res 64:2343-6 (2004) doi:10.1158/0008-5472.CAN-03-3856
LoRusso PM et al. Trastuzumab emtansine: a unique antibody-drug conjugate in development for human epidermal growth factor receptor 2-positive cancer. Clin Cancer Res 17:6437-47 (2011) doi:10.1158/1078-0432.CCR-11-0762
